(R)-pantothenate biosynthesis in Brucella ovis (strain ATCC 25840 / 63/290 / NCTC 10512)

Class: Cofactor biosynthesis

Sub-pathway: (R)-pantothenate from (R)-pantoate and beta-alanine
Step 1 of 1: Pantothenate synthetase, gene panC (BOV_0346), UniProt A5VNS0, EC 6.3.2.1
  (R)-pantoate + beta-alanine + ATP = (R)-pantothenate + AMP + diphosphate + H(+) [RHEA:10912]
  Location: Cytoplasm
  Evidence for the pathway: by sequence model
